# myotubularin-related protein 10/11/12
KEGG ortholog K18085
Symbol: MTMR10_11_12

[Functional classification]
- KEGG Orthology (KO) > Brite Hierarchies > Protein families: metabolism > Protein phosphatases and associated proteins
- Protein phosphatases and associated proteins > Protein tyrosine phosphatases (PTPs) > Class I PTPs (Dual specificity phosphatases) > Myotubularins

[Genes in model organisms]
- Homo sapiens (human): MTMR11, MTMR12, MTMR10
- Mus musculus (house mouse): Mtmr11, Mtmr10, Mtmr12
- Drosophila melanogaster (fruit fly): CG14411
- Rattus norvegicus (rat): Mtmr10, Mtmr12, Mtmr11
- Danio rerio (zebrafish): mtmr11, mtmr10, mtmr12

[References]
- Nandurkar HH et al. Identification of myotubularin as the lipid phosphatase catalytic subunit associated with the 3-phosphatase adapter protein, 3-PAP. Proc Natl Acad Sci U S A 100:8660-5 (2003) doi:10.1073/pnas.1033097100
